Text mining of the figure suggests these Mus musculus genes: mn, Bcl2, Bax

Caption: Proposed scheme for the protective effects of SFI on the C2C12 mouse myotubes. A summary of our current hypothesis for the mechanisms by which the SFI protects against mouse myotube damage in cancer-related fatigue. The protective effects of SFI may be associated with the activation of AMPK and the inhibition of the PI3K/AKT signaling pathways.
Paper: Network Pharmacology/Metabolomics-Based Validation of AMPK and PI3K/AKT Signaling Pathway as a Central Role of Shengqi Fuzheng Injection Regulation of Mitochondrial Dysfunction in Cancer-Related Fatigue. Wei Guo, et al. Oxid Med Cell Longev. 2021;2021:5556212. PMC8302405, F8
Pathway figure: Network Pharmacology/Metabolomics-Based Validation of AMPK and PI3K/AKT Signaling Pathway as a Central Role of Shengqi Fuzheng Injection Regulation of Mitochondrial Dysfunction in Cancer-Related Fatigue
